A KEGG reference pathway (all organisms)

Orthologs on the map:
  DNA nucleotidylexotransferase (DNTT, K00977) [EC 2.7.7.31]: human DNTT
  ADP-ribosyl cyclase 1 (CD38, K01242) [EC 3.2.2.6, 2.4.99.20]: human BST1, CD38
  neprilysin (MME, CD10, K01389) [EC 3.4.24.11]: human MME
  tumor necrosis factor superfamily, member 2 (TNF, TNFA, K03156): human TNF
  decay accelerating factor (DAF, CD55, K04006): human CD55
  CD59 antigen (CD59, K04008): human CD59
  complement component (3b/4b) receptor 1 (CR1, CD35, K04011): human CR1, CR1L
  complement receptor type 2 (CR2, CD21, K04012): human CR2
  interleukin 1 alpha (IL1A, K04383): human IL1A
  interleukin 1 receptor type I (IL1R1, CD121a, K04386): human IL1R1
  interleukin 1 receptor type II (IL1R2, CD121b, K04387): human IL1R2
  monocyte differentiation antigen CD14 (CD14, K04391): human CD14
  interleukin 1 beta (IL1B, K04519): human IL1B
  interleukin 3 (IL3, K04736): human IL3
  interleukin 3 receptor alpha (IL3RA, CD123, K04737): human IL3RA
  interleukin 6 receptor (IL6R, CD126, K05055): human IL6R
  interleukin 11 receptor alpha (IL11RA, K05056): human IL11RA
  granulocyte colony-stimulating factor receptor (CSF3R, CD114, K05061): human CSF3R
  granulocyte-macrophage colony-stimulating factor receptor alpha (CSF2RA, GMCSFR, K05066): human CSF2RA
  interleukin 5 receptor alpha (IL5RA, CD125, K05067): human IL5RA
  interleukin 2 receptor alpha (IL2RA, CD25, K05068): human IL2RA
  interleukin 4 receptor (IL4R, CD124, K05071): human IL4R
  interleukin 7 receptor (IL7R, CD127, K05072): human IL7R
  interleukin 9 receptor (IL9R, CD129, K05073): human IL9R
  erythropoietin receptor (EPOR, K05079): human EPOR
  macrophage colony-stimulating factor 1 receptor (CSF1R, FMS, K05090) [EC 2.7.10.1]: human CSF1R
  proto-oncogene tyrosine-protein kinase Kit (KIT, SCFR, K05091) [EC 2.7.10.1]: human KIT
  fms-related tyrosine kinase 3 (FLT3, FLK2, K05092) [EC 2.7.10.1]: human FLT3
  interleukin 6 (IL6, K05405): human IL6
  interleukin 11 (IL11, K05417): human IL11
  granulocyte colony-stimulating factor (CSF3, GCSF, K05423): human CSF3
  granulocyte-macrophage colony-stimulating factor (CSF2, GMCSF, K05427): human CSF2
  interleukin 5 (IL5, K05428): human IL5
  interleukin 4 (IL4, K05430): human IL4
  interleukin 7 (IL7, K05431): human IL7
  erythropoietin (EPO, K05437): human EPO
  macrophage colony-stimulating factor 1 (CSF1, MCSF, K05453): human CSF1
  fms-related tyrosine kinase 3 ligand (FLT3LG, K05454): human FLT3LG
  KIT ligand (KITLG, K05461): human KITLG
  CD44 antigen (CD44, K06256): human CD44
  CD36 antigen (CD36, K06259): human CD36
  platelet glycoprotein V (GP5, CD42d, K06260): human GP5
  platelet glycoprotein Ib alpha chain (GP1BA, CD42b, K06261): human GP1BA
  platelet glycoprotein Ib beta chain (GP1BB, CD42c, K06262): human GP1BB
  platelet glycoprotein IX (GP9, CD42a, K06263): human GP9
  T-cell surface glycoprotein CD1 (CD1, K06448): human CD1A, CD1B, CD1C, CD1D, CD1E
  T-cell surface glycoprotein CD2 (CD2, K06449): human CD2
  T-cell surface glycoprotein CD3 delta chain (CD3D, K06450): human CD3D
  T-cell surface glycoprotein CD3 epsilon chain (CD3E, K06451): human CD3E
  T-cell surface glycoprotein CD3 gamma chain (CD3G, K06452): human CD3G
  T-cell surface glycoprotein CD4 (CD4, K06454): human CD4
  T-cell surface glycoprotein CD5 (CD5, K06455): human CD5
  T-cell surface glycoprotein CD7 (CD7, K06457): human CD7
  T-cell surface glycoprotein CD8 alpha chain (CD8A, K06458): human CD8A
  T-cell surface glycoprotein CD8 beta chain (CD8B, K06459): human CD8B, CD8B2
  CD9 antigen (CD9, TSPAN29, K06460): human CD9
  integrin alpha M (ITGAM, CD11b, K06461): human ITGAM
  B-lymphocyte antigen CD19 (CD19, K06465): human CD19
  B-lymphocyte antigen CD20 (MS4A1, CD20, K06466): human MS4A1
  CD22 antigen (CD22, SIGLEC2, K06467): human CD22
  low affinity immunoglobulin epsilon Fc receptor (FCER2, CD23, K06468): human FCER2
  CD24 antigen (CD24, K06469): human CD24
  CD33 antigen (CD33, SIGLEC3, K06473): human CD33
  CD34 antigen (CD34, K06474): human CD34
  CD37 antigen (CD37, TSPAN26, K06475): human CD37
  integrin alpha 2B (ITGA2B, CD41, K06476): human ITGA2B
  integrin alpha 1 (ITGA1, CD49a, K06480): human ITGA1
  integrin alpha 2 (ITGA2, CD49b, K06481): human ITGA2
  integrin alpha 3 (ITGA3, CD49c, K06482): human ITGA3
  integrin alpha 4 (ITGA4, CD49d, K06483): human ITGA4
  integrin alpha 5 (ITGA5, CD49e, K06484): human ITGA5
  integrin alpha 6 (ITGA6, CD49f, K06485): human ITGA6
  integrin beta 3 (ITGB3, CD61, K06493): human ITGB3
  high affinity immunoglobulin gamma Fc receptor I (FCGR1A, CD64, K06498): human FCGR1A
  transferrin receptor (TFRC, CD71, K06503): human TFRC
  glycophorin A (GYPA, CD235a, K06575): human GYPA
  MHC class II antigen (MHC2, K06752): human 100507709, 100507714, 100509457, 101060835, HLA-DMA, HLA-DMB, HLA-DOA, HLA-DOB, HLA-DPA1, HLA-DPB1, HLA-DQA1, HLA-DQA2, HLA-DQB1, HLA-DQB2, HLA-DRA, HLA-DRB1, HLA-DRB3, HLA-DRB4, HLA-DRB5
  thrombopoietin (THPO, K06854): human THPO
  immunoglobulin heavy chain (IGH, K06856): human IGH
  aminopeptidase N (ANPEP, CD13, K11140) [EC 3.4.11.2]: human ANPEP

This pathway is Hematopoietic cell lineage.
KEGG reference pathway map04640
Class: Organismal Systems > Immune system

Blood-cell development progresses from a hematopoietic stem cell (HSC), which can undergo either self-renewal or differentiation into a multilineage committed progenitor cell: a common lymphoid progenitor (CLP) or a common myeloid progenitor (CMP). A CLP gives rise to the lymphoid lineage of white blood cells or leukocytes-the natural killer (NK) cells and the T and B lymphocytes. A CMP gives rise to the myeloid lineage, which comprises the rest of the leukocytes, the erythrocytes (red blood cells), and the megakaryocytes that produce platelets important in blood clotting. Cells undergoing these differentiation process express a stage- and lineage-specific set of surface markers. Therefore cellular stages are identified by the specific expression patterns of these genes.

References:
  Janeway CA Jr et al. Immunobiology - International editon: The immune system in health and disease Harcourt Publishers Ltd, a subsidiary of Harcourt International Ltd (2001)
  Abe T. [Atlas of malignancies in hematopoietic organ - Morphology, immunology, chromosome and gene] (In Japanese) Nihonijishinhousya (2000)
  Rothenberg EV and Taghon T. Molecular genetics of T cell development. Annu Rev Immunol 23:601-49 (2005) doi:10.1146/annurev.immunol.23.021704.115737
  Ceredig R and Rolink T. A positive look at double-negative thymocytes. Nat Rev Immunol 2:888-97 (2002) doi:10.1038/nri937
  de Bruijn MF and Speck NA. Core-binding factors in hematopoiesis and immune function. Oncogene 23:4238-48 (2004) doi:10.1038/sj.onc.1207763
  Radtke F et al. Notch regulation of lymphocyte development and function. Nat Immunol 5:247-53 (2004) doi:10.1038/ni1045
  Spits H. Development of alphabeta T cells in the human thymus. Nat Rev Immunol 2:760-72 (2002) doi:10.1038/nri913
  Di Santo JP et al. The common cytokine receptor gamma chain and the pre-T cell receptor provide independent but critically overlapping signals in early alpha/beta T cell development. J Exp Med 189:563-74 (1999) PMID:9927518
  Mak TW et al. Knockout mice: a paradigm shift in modern immunology. Nat Rev Immunol 1:11-9 (2001) doi:10.1038/35095551
  Shapiro-Shelef M and Calame K. Regulation of plasma-cell development. Nat Rev Immunol 5:230-42 (2005) doi:10.1038/nri1572
  Maillard I et al. Notch and the immune system. Immunity 19:781-91 (2003) doi:10.1016/S1074-7613(03)00325-X
  Alpdogan O and van den Brink MR. IL-7 and IL-15: therapeutic cytokines for immunodeficiency. Trends Immunol 26:56-64 (2005) doi:10.1016/j.it.2004.11.002
  PubMed ids linked to this entry: 11905810, 12360214, 12415312, 14670296, 14985712, 15156179, 15629410, 15738953, 15771582, 9927518
